Organism: Francisella tularensis subsp. novicida (strain ATCC 15482 / CCUG 33449 / U112)

Sub-pathway: heme O from protoheme
Step 1 of 1: Protoheme IX farnesyltransferase, gene cyoE (FTN_0199), UniProt A0Q4E4, EC 2.5.1.141
  heme b + (2E,6E)-farnesyl diphosphate + H2O = Fe(II)-heme o + diphosphate [RHEA:28070]
  Location: Cell inner membrane; Multi-pass membrane protein
  Function: Converts heme B (protoheme IX) to heme O by substitution of the vinyl group on carbon 2 of heme B porphyrin ring with a hydroxyethyl farnesyl side group.
  Evidence for the pathway: by sequence model

Pathway: heme O biosynthesis (porphyrin-containing compound metabolism) in Francisella tularensis subsp. novicida (strain ATCC 15482 / CCUG 33449 / U112).
